Cadmium Chloride (part 20 of 32)
Homo sapiens, Comparative Toxicogenomics Database, MeSH D019256

- 2-bromopalmitate inhibits the reaction [[Cadmium Chloride results in increased abundance of Cadmium] which results in increased palmitoylation of PLSCR3 protein] (PMID 38195004)
- [Cadmium Chloride results in increased abundance of Cadmium] which results in decreased expression of PLSCR3 mRNA (PMID 35301059)
- [Cadmium Chloride results in increased abundance of Cadmium] which results in increased palmitoylation of PLSCR3 protein (PMID 38195004)
- [Cadmium Chloride results in increased abundance of Cadmium] which results in increased expression of PLSCR4 mRNA (PMID 35301059)
- [Cadmium Chloride results in increased abundance of Cadmium] which results in decreased expression of PLXDC1 mRNA (PMID 35301059)
- [Cadmium Chloride results in increased abundance of Cadmium] which results in decreased expression of PLXDC2 mRNA (PMID 35301059)
- 2-bromopalmitate inhibits the reaction [[Cadmium Chloride results in increased abundance of Cadmium] which results in increased palmitoylation of PLXNB2 protein] (PMID 38195004)
- [Cadmium Chloride results in increased abundance of Cadmium] which results in increased palmitoylation of PLXNB2 protein (PMID 38195004)
- [Cadmium Chloride results in increased abundance of Cadmium] which results in decreased expression of PM20D1 mRNA (PMID 35301059)
- [Cadmium Chloride results in increased abundance of Cadmium] which results in increased expression of PMAIP1 protein (PMID 28949029)
- fenvalerate inhibits the reaction [[Cadmium Chloride results in increased abundance of Cadmium] which results in increased expression of PMAIP1 protein] (PMID 28949029)
- [Cadmium Chloride results in increased abundance of Cadmium] which results in increased expression of PMM1 mRNA (PMID 35301059)
- [Cadmium Chloride results in increased abundance of Cadmium] which results in increased expression of PMS2 mRNA (PMID 31390735)
- [Cadmium Chloride results in increased abundance of Cadmium] which results in increased expression of PMS2 protein (PMID 31390735)
- [Cadmium Chloride results in increased abundance of Cadmium] which results in increased expression of PMVK mRNA (PMID 35301059)
- Cadmium Chloride results in increased expression of and results in decreased methylation of PNN mRNA (PMID 33830842)
- [Cadmium Chloride results in increased abundance of Cadmium] which results in increased expression of PNPLA3 mRNA (PMID 35301059)
- [Cadmium Chloride results in increased abundance of Cadmium] which results in decreased expression of PODN mRNA (PMID 35301059)
- Cadmium Chloride results in decreased expression of and results in decreased methylation of PODXL mRNA (PMID 33830842)
- Cadmium Chloride results in decreased expression of and results in increased methylation of PODXL mRNA (PMID 33830842)
- [Cadmium Chloride results in increased abundance of Cadmium] which results in increased expression of POGK mRNA (PMID 35301059)
- [Cadmium Chloride results in increased abundance of Cadmium] which results in increased expression of POGLUT1 mRNA (PMID 35301059)
- [Cadmium Chloride results in increased abundance of Cadmium] which results in decreased expression of POGZ mRNA (PMID 35301059)
- [Cadmium Chloride results in increased abundance of Cadmium] which results in increased expression of POLA1 mRNA (PMID 35301059)
- [Cadmium Chloride results in increased abundance of Cadmium] which results in increased expression of POLD4 mRNA (PMID 35301059)
- [Cadmium Chloride results in increased abundance of Cadmium] which results in increased expression of POLR1A mRNA (PMID 35301059)
- [Cadmium Chloride results in increased abundance of Cadmium] which results in increased expression of POLR1H mRNA (PMID 35301059)
- [Cadmium Chloride results in increased abundance of Cadmium] which results in decreased expression of POLR2A mRNA (PMID 35301059)
- Cadmium Chloride results in increased expression of and results in decreased methylation of POLR2A mRNA (PMID 33830842)
- 2-bromopalmitate inhibits the reaction [[Cadmium Chloride results in increased abundance of Cadmium] which results in increased palmitoylation of POLR2B protein] (PMID 38195004)
- [Cadmium Chloride results in increased abundance of Cadmium] which results in increased palmitoylation of POLR2B protein (PMID 38195004)
- [Cadmium Chloride results in increased abundance of Cadmium] which results in decreased expression of POLR3C mRNA (PMID 35301059)
- [Cadmium Chloride results in increased abundance of Cadmium] which results in increased expression of POLR3E mRNA (PMID 35301059)
- [Cadmium Chloride results in increased abundance of Cadmium] which results in decreased expression of POM121 mRNA (PMID 35301059)
- [Cadmium Chloride results in increased abundance of Cadmium] which results in decreased expression of POM121C mRNA (PMID 35301059)
- [Cadmium Chloride results in increased abundance of Cadmium] which results in increased expression of POMGNT1 mRNA (PMID 35301059)
- [Cadmium Chloride results in increased abundance of Cadmium] which results in increased expression of POMP mRNA (PMID 35301059)
- [Cadmium Chloride results in increased abundance of Cadmium] which results in decreased expression of POPDC1 mRNA (PMID 35301059)
- diphenyleneiodonium inhibits the reaction [Cadmium Chloride results in increased activity of POR protein] (PMID 20934533)
- [Cadmium Chloride results in increased abundance of Cadmium] which results in decreased expression of PORCN mRNA (PMID 35301059)
- [Cadmium Chloride results in increased abundance of Cadmium] which results in decreased expression of POSTN mRNA (PMID 29741670)
- [Cadmium Chloride results in increased abundance of Cadmium] which results in decreased expression of POU2F1 mRNA (PMID 35301059)
- [Cadmium Chloride results in increased abundance of Cadmium] which results in decreased expression of PPARD mRNA (PMID 35301059)
- [Cadmium Chloride results in increased abundance of Cadmium] which results in decreased expression of PPARG protein (PMID 32917723)
- [Cadmium Chloride results in increased abundance of Cadmium] which results in increased expression of PPARG mRNA (PMID 35301059, 36602393)
- MitoTEMPO inhibits the reaction [[Cadmium Chloride results in increased abundance of Cadmium] which results in decreased expression of PPARG protein] (PMID 32917723)
- PPARG protein inhibits the reaction [[Cadmium Chloride results in increased abundance of Cadmium] which affects the localization of RELA protein] (PMID 32917723)
- PPARG protein inhibits the reaction [[Cadmium Chloride results in increased abundance of Cadmium] which results in decreased expression of TGFB1 mRNA] (PMID 32917723)
- PPARG protein inhibits the reaction [[Cadmium Chloride results in increased abundance of Cadmium] which results in decreased phosphorylation of STAT6 protein] (PMID 32917723)
- PPARG protein inhibits the reaction [[Cadmium Chloride results in increased abundance of Cadmium] which results in increased expression of TNF mRNA] (PMID 32917723)
- PPARG protein inhibits the reaction [[Cadmium Chloride results in increased abundance of Cadmium] which results in increased phosphorylation of and affects the localization of STAT1 protein] (PMID 32917723)
- [Cadmium Chloride results in increased abundance of Cadmium] which results in decreased expression of PPARGC1A mRNA (PMID 35301059)
- luzindole inhibits the reaction [Melatonin inhibits the reaction [Cadmium Chloride results in increased acetylation of PPARGC1A protein]] (PMID 25159133)
- Melatonin inhibits the reaction [Cadmium Chloride results in increased acetylation of PPARGC1A protein] (PMID 25159133)
- sirtinol inhibits the reaction [Melatonin inhibits the reaction [Cadmium Chloride results in increased acetylation of PPARGC1A protein]] (PMID 25159133)
- 2-bromopalmitate inhibits the reaction [[Cadmium Chloride results in increased abundance of Cadmium] which results in increased palmitoylation of PPAT protein] (PMID 38195004)
- [Cadmium Chloride results in increased abundance of Cadmium] which results in increased palmitoylation of PPAT protein (PMID 38195004)
- Acetylcysteine promotes the reaction [Cadmium Chloride results in decreased secretion of PPBP protein] (PMID 26138014)
- [Cadmium Chloride results in increased abundance of Cadmium] which results in decreased expression of PPDPF mRNA (PMID 35301059)
- Cadmium Chloride results in increased expression of and results in decreased methylation of PPIB mRNA (PMID 33830842)
- 2-bromopalmitate inhibits the reaction [[Cadmium Chloride results in increased abundance of Cadmium] which results in increased palmitoylation of PPP1CA protein] (PMID 38195004)
- [Cadmium Chloride results in increased abundance of Cadmium] which results in increased palmitoylation of PPP1CA protein (PMID 38195004)
- [Cadmium Chloride results in increased abundance of Cadmium] which results in increased expression of PPP1CB mRNA (PMID 35301059)
- Cadmium Chloride results in increased expression of and results in decreased methylation of PPP1R10 mRNA (PMID 33830842)
- [Cadmium Chloride results in increased abundance of Cadmium] which results in increased expression of PPP1R15A mRNA (PMID 31738976)
- [Cadmium Chloride results in increased abundance of Cadmium] which results in increased expression of PPP1R27 mRNA (PMID 31738976)
- [Cadmium Chloride results in increased abundance of Cadmium] which results in increased expression of PPP1R3B mRNA (PMID 35301059)
- [Cadmium Chloride results in increased abundance of Cadmium] which results in increased expression of PPP1R8 mRNA (PMID 35301059)
- Acetylcysteine inhibits the reaction [Cadmium Chloride results in decreased methylation of and results in increased phosphorylation of PPP2CA protein] (PMID 18703135)
- Cadmium Chloride results in decreased methylation of and results in increased phosphorylation of PPP2CA protein (PMID 18703135)
- Sirolimus inhibits the reaction [Cadmium Chloride results in increased phosphorylation of and results in decreased methylation of PPP2CA protein] (PMID 26046303)
- 2-bromopalmitate inhibits the reaction [[Cadmium Chloride results in increased abundance of Cadmium] which results in increased palmitoylation of PPP2R1A protein] (PMID 38195004)
- [Cadmium Chloride results in increased abundance of Cadmium] which results in increased palmitoylation of PPP2R1A protein (PMID 38195004)
- PPP2R1A protein results in decreased susceptibility to Cadmium Chloride (PMID 24962574)
- Acetylcysteine inhibits the reaction [Cadmium Chloride results in decreased expression of PPP2R1B protein] (PMID 18703135)
- [Cadmium Chloride results in increased abundance of Cadmium] which results in increased expression of PPP2R3C mRNA (PMID 35301059)
- PPP2R5B protein results in decreased susceptibility to Cadmium Chloride (PMID 24962574)
- [Cadmium Chloride results in increased abundance of Cadmium] which results in increased expression of PPP3R1 mRNA (PMID 35301059)
- [Cadmium Chloride results in increased abundance of Cadmium] which results in increased expression of PPP4R2 mRNA (PMID 35301059)
- Acetylcysteine inhibits the reaction [Cadmium Chloride results in decreased expression of PPP5C protein] (PMID 18703135)
- [Cadmium Chloride results in increased abundance of Cadmium] which results in increased expression of PPT1 mRNA (PMID 35301059)
- [Cadmium Chloride results in increased abundance of Cadmium] which results in increased expression of PPTC7 mRNA (PMID 35301059)
- [Cadmium Chloride results in increased abundance of Cadmium] which results in decreased expression of PRC1-AS1 mRNA (PMID 35301059)
- [Cadmium Chloride results in increased abundance of Cadmium] which results in decreased expression of PRCC mRNA (PMID 35301059)
- [Cadmium Chloride results in increased abundance of Cadmium] which results in decreased expression of PRDM10 mRNA (PMID 35301059)
- [Cadmium Chloride results in increased abundance of Cadmium] which results in decreased expression of PRDM14 mRNA (PMID 35301059)
- [Cadmium Chloride results in increased abundance of Cadmium] which results in decreased expression of PRDM2 mRNA (PMID 35301059)
- [Cadmium Chloride results in increased abundance of Cadmium] which results in increased expression of PRDX1 mRNA (PMID 35301059, 37325564)
- [Cadmium Chloride results in increased abundance of Cadmium] which results in increased expression of PRDX1 protein (PMID 33040242)
- [Cadmium Chloride results in increased abundance of Cadmium] which results in decreased expression of PRDX4 protein (PMID 33040242)
- [Cadmium Chloride results in increased abundance of Cadmium] which results in increased expression of PRDX4 mRNA (PMID 35301059)
- 2-bromopalmitate inhibits the reaction [[Cadmium Chloride results in increased abundance of Cadmium] which results in increased palmitoylation of PRDX6 protein] (PMID 38195004)
- [Cadmium Chloride results in increased abundance of Cadmium] which results in increased palmitoylation of PRDX6 protein (PMID 38195004)
- [Cadmium Chloride results in increased abundance of Cadmium] which results in increased expression of PREB mRNA (PMID 35301059)
- [Cadmium Chloride results in increased abundance of Cadmium] which results in decreased expression of PRELP mRNA (PMID 35301059)
- 2-bromopalmitate inhibits the reaction [[Cadmium Chloride results in increased abundance of Cadmium] which results in increased palmitoylation of PREP protein] (PMID 38195004)
- [Cadmium Chloride results in increased abundance of Cadmium] which results in increased palmitoylation of PREP protein (PMID 38195004)
- [Cadmium Chloride results in increased abundance of Cadmium] which results in decreased expression of PRG2 mRNA (PMID 35301059)
- [Cadmium Chloride results in increased abundance of Cadmium] which results in decreased expression of PRG4 mRNA (PMID 35301059)
- Acetylcysteine inhibits the reaction [Cadmium Chloride results in decreased phosphorylation of PRKAA1 protein] (PMID 21195169)
- [Cadmium Chloride results in increased abundance of Cadmium] which results in decreased expression of PRKACA mRNA (PMID 35301059)
- [Cadmium Chloride results in increased abundance of Cadmium] which results in increased expression of PRKAR1A mRNA (PMID 35301059)
- 2-bromopalmitate inhibits the reaction [[Cadmium Chloride results in increased abundance of Cadmium] which results in increased palmitoylation of PRKCSH protein] (PMID 38195004)
- [Cadmium Chloride results in increased abundance of Cadmium] which results in increased palmitoylation of PRKCSH protein (PMID 38195004)
- [Cadmium Chloride results in increased abundance of Cadmium] which results in increased expression of PRKN protein (PMID 32142837)
- [Cadmium Chloride results in increased abundance of Cadmium] which results in increased expression of PRKRA mRNA (PMID 35301059)
- [Cadmium Chloride results in increased abundance of Cadmium] which results in decreased expression of PRKRIP1 mRNA (PMID 35301059)
- [Cadmium Chloride results in increased abundance of Cadmium] which results in increased expression of PRM2 mRNA (PMID 35301059)
- 2-bromopalmitate inhibits the reaction [[Cadmium Chloride results in increased abundance of Cadmium] which results in increased palmitoylation of PRMT1 protein] (PMID 38195004)
- [Cadmium Chloride results in increased abundance of Cadmium] which results in increased palmitoylation of PRMT1 protein (PMID 38195004)
- [Cadmium Chloride results in increased abundance of Cadmium] which results in increased expression of PRMT9 mRNA (PMID 35301059)
- [Cadmium Chloride results in increased abundance of Cadmium] which results in increased expression of PRNP mRNA (PMID 35301059)
- [Cadmium Chloride results in increased abundance of Cadmium] which results in decreased expression of PROCA1 mRNA (PMID 35301059)
- [Cadmium Chloride results in increased abundance of Cadmium] which results in decreased expression of PRODH2 mRNA (PMID 35301059)
- [Cadmium Chloride results in increased abundance of Cadmium] which results in increased expression of PROS1 mRNA (PMID 35301059)
- [Cadmium Chloride results in increased abundance of Cadmium] which results in decreased expression of PROSER1 mRNA (PMID 35301059)
- [Cadmium Chloride results in increased abundance of Cadmium] which results in decreased expression of PROSER3 mRNA (PMID 35301059)
- [Cadmium Chloride results in increased abundance of Cadmium] which results in increased expression of PRPF6 mRNA (PMID 35301059)
- [Cadmium Chloride results in increased abundance of Cadmium] which results in increased expression of PRPS1 mRNA (PMID 35301059)
- [Cadmium Chloride results in increased abundance of Cadmium] which results in decreased expression of PRR11 mRNA (PMID 35301059)
- [Cadmium Chloride results in increased abundance of Cadmium] which results in decreased expression of PRR21 mRNA (PMID 35301059)
- [Cadmium Chloride results in increased abundance of Cadmium] which results in decreased expression of PRR4 mRNA (PMID 35301059)
- [Cadmium Chloride results in increased abundance of Cadmium] which results in increased expression of PRR5-ARHGAP8 mRNA (PMID 35301059)
- [Cadmium Chloride results in increased abundance of Cadmium] which results in decreased expression of PRRC2C mRNA (PMID 35301059)
- [Cadmium Chloride results in increased abundance of Cadmium] which results in increased expression of PRSS41 mRNA (PMID 35301059)
- [Cadmium Chloride results in increased abundance of Cadmium] which results in decreased expression of PRSS57 mRNA (PMID 35301059)
- [Cadmium Chloride results in increased abundance of Cadmium] which results in decreased expression of PRSS59P mRNA (PMID 35301059)
- [Cadmium Chloride results in increased abundance of Cadmium] which results in increased expression of PRXL2A mRNA (PMID 35301059)
- [Cadmium Chloride results in increased abundance of Cadmium] which results in decreased expression of PRXL2B mRNA (PMID 35301059)
- [Cadmium Chloride results in increased abundance of Cadmium] which results in increased expression of PSAT1 protein (PMID 33040242)
- [Cadmium Chloride results in increased abundance of Cadmium] which results in increased expression of PSENEN mRNA (PMID 35301059)
- [Cadmium Chloride results in increased abundance of Cadmium] which results in decreased expression of PSG5 mRNA (PMID 35301059)
- [Cadmium Chloride results in increased abundance of Cadmium] which results in increased expression of PSMA3-AS1 mRNA (PMID 35301059)
- [Cadmium Chloride results in increased abundance of Cadmium] which results in increased expression of PSMB1 protein (PMID 33040242)
- 2-bromopalmitate inhibits the reaction [[Cadmium Chloride results in increased abundance of Cadmium] which results in increased palmitoylation of PSMB2 protein] (PMID 38195004)
- [Cadmium Chloride results in increased abundance of Cadmium] which results in increased palmitoylation of PSMB2 protein (PMID 38195004)
- 2-bromopalmitate inhibits the reaction [[Cadmium Chloride results in increased abundance of Cadmium] which results in increased palmitoylation of PSMB3 protein] (PMID 38195004)
- [Cadmium Chloride results in increased abundance of Cadmium] which results in increased expression of PSMB3 mRNA (PMID 35301059)
- [Cadmium Chloride results in increased abundance of Cadmium] which results in increased palmitoylation of PSMB3 protein (PMID 38195004)
- [Cadmium Chloride results in increased abundance of Cadmium] which results in increased expression of PSMB4 mRNA (PMID 35301059)
- [Cadmium Chloride results in increased abundance of Cadmium] which results in increased expression of PSMB6 mRNA (PMID 35301059)
- 2-bromopalmitate inhibits the reaction [[Cadmium Chloride results in increased abundance of Cadmium] which results in increased palmitoylation of PSMC1 protein] (PMID 38195004)
- [Cadmium Chloride results in increased abundance of Cadmium] which results in increased palmitoylation of PSMC1 protein (PMID 38195004)
- 2-bromopalmitate inhibits the reaction [[Cadmium Chloride results in increased abundance of Cadmium] which results in increased palmitoylation of PSMC2 protein] (PMID 38195004)
- [Cadmium Chloride results in increased abundance of Cadmium] which results in increased palmitoylation of PSMC2 protein (PMID 38195004)
- 2-bromopalmitate inhibits the reaction [[Cadmium Chloride results in increased abundance of Cadmium] which results in increased palmitoylation of PSMC3 protein] (PMID 38195004)
- [Cadmium Chloride results in increased abundance of Cadmium] which results in increased palmitoylation of PSMC3 protein (PMID 38195004)
- [Cadmium Chloride results in increased abundance of Cadmium] which results in increased expression of PSMC5 mRNA (PMID 35301059)
- [Cadmium Chloride results in increased abundance of Cadmium] which results in increased expression of PSMC6 mRNA (PMID 35301059)
- 2-bromopalmitate inhibits the reaction [[Cadmium Chloride results in increased abundance of Cadmium] which results in increased palmitoylation of PSMD14 protein] (PMID 38195004)
- [Cadmium Chloride results in increased abundance of Cadmium] which results in increased expression of PSMD14 mRNA (PMID 35301059)
- [Cadmium Chloride results in increased abundance of Cadmium] which results in increased palmitoylation of PSMD14 protein (PMID 38195004)
- [Cadmium Chloride results in increased abundance of Cadmium] which results in increased expression of PSMD2 mRNA (PMID 35301059)
- 2-bromopalmitate inhibits the reaction [[Cadmium Chloride results in increased abundance of Cadmium] which results in increased palmitoylation of PSMD6 protein] (PMID 38195004)
- [Cadmium Chloride results in increased abundance of Cadmium] which results in increased palmitoylation of PSMD6 protein (PMID 38195004)
- [Cadmium Chloride results in increased abundance of Cadmium] which results in increased expression of PSMG4 mRNA (PMID 35301059)
- [Cadmium Chloride results in increased abundance of Cadmium] which results in increased expression of PTCD2 mRNA (PMID 35301059)
- [Cadmium Chloride results in increased abundance of Cadmium] which results in increased expression of PTCD3 mRNA (PMID 35301059)
- [Cadmium Chloride results in increased abundance of Cadmium] which results in decreased expression of PTCH1 mRNA (PMID 35301059)
- [Cadmium Chloride results in increased abundance of Cadmium] which results in increased expression of PTCH2 protein (PMID 34373904)
- Acetylcysteine inhibits the reaction [Cadmium Chloride results in decreased expression of PTEN protein] (PMID 21195169)
- PTEN inhibits the reaction [Cadmium Chloride results in increased phosphorylation of RPS6KB1 protein] (PMID 21195169)
- PTEN results in decreased susceptibility to Cadmium Chloride (PMID 21883094)
- Sirolimus inhibits the reaction [Cadmium Chloride results in decreased expression of PTEN protein] (PMID 26046303)
- [Cadmium Chloride results in increased abundance of Cadmium] which results in decreased expression of PTGER3 mRNA (PMID 35301059)
- [Cadmium Chloride results in increased abundance of Cadmium] which results in increased expression of PTGFR mRNA (PMID 35301059)
- N-(2-cyclohexyloxy-4-nitrophenyl)methanesulfonamide promotes the reaction [Cadmium Chloride results in increased expression of PTGS1 mRNA] (PMID 25645360)
- 4-(4-fluorophenyl)-2-(4-hydroxyphenyl)-5-(4-pyridyl)imidazole inhibits the reaction [Cadmium Chloride results in increased expression of PTGS2 mRNA] (PMID 31120230)
- 4-(4-fluorophenyl)-2-(4-hydroxyphenyl)-5-(4-pyridyl)imidazole inhibits the reaction [Cadmium Chloride results in increased expression of PTGS2 protein] (PMID 31120230)
- Acetylcysteine inhibits the reaction [Cadmium Chloride results in increased expression of PTGS2 protein] (PMID 31120230)
- [Cadmium Chloride results in increased abundance of Cadmium] which results in increased expression of PTGS2 mRNA (PMID 30478740)
- N-(2-cyclohexyloxy-4-nitrophenyl)methanesulfonamide inhibits the reaction [Cadmium Chloride results in increased expression of PTGS2 mRNA] (PMID 25645360)
- parthenolide inhibits the reaction [Cadmium Chloride results in increased expression of PTGS2 protein] (PMID 32783891)
- PTGS2 promotes the reaction [Cadmium Chloride results in increased expression of VEGFA protein] (PMID 32783891)
- Thapsigargin promotes the reaction [Cadmium Chloride results in increased expression of PTGS2 mRNA] (PMID 32783891)
- Thapsigargin promotes the reaction [Cadmium Chloride results in increased expression of PTGS2 protein] (PMID 32783891)
- TNF affects the reaction [Cadmium Chloride results in increased expression of PTGS2 mRNA] (PMID 18560533)
- Cadmium Chloride results in decreased expression of and results in increased phosphorylation of PTK2 protein (PMID 28830677)
- [Cadmium Chloride results in increased abundance of Cadmium] which results in decreased expression of PTK2 mRNA (PMID 35301059)
- 2-bromopalmitate inhibits the reaction [[Cadmium Chloride results in increased abundance of Cadmium] which results in increased palmitoylation of PTK7 protein] (PMID 38195004)
- [Cadmium Chloride results in increased abundance of Cadmium] which results in increased palmitoylation of PTK7 protein (PMID 38195004)
- Cadmium Chloride results in increased expression of and results in decreased methylation of PTMA mRNA (PMID 33830842)
- [sodium arsenite co-treated with Cadmium Chloride co-treated with chromic oxide co-treated with chromous chloride co-treated with lead acetate] results in decreased expression of PTP4A1 mRNA (PMID 12634122)
- 2-bromopalmitate inhibits the reaction [[Cadmium Chloride results in increased abundance of Cadmium] which results in increased palmitoylation of PTPN11 protein] (PMID 38195004)
- [Cadmium Chloride results in increased abundance of Cadmium] which results in increased palmitoylation of PTPN11 protein (PMID 38195004)
- [Cadmium Chloride results in increased abundance of Cadmium] which results in decreased expression of PTPN13 mRNA (PMID 35301059)
- [Cadmium Chloride results in increased abundance of Cadmium] which results in increased expression of PTPN4 mRNA (PMID 35301059)
- [Cadmium Chloride results in increased abundance of Cadmium] which results in decreased expression of PTPRG mRNA (PMID 29741670)
- [Cadmium Chloride results in increased abundance of Cadmium] which results in increased expression of PTPRG mRNA (PMID 35301059)
- 2-bromopalmitate inhibits the reaction [[Cadmium Chloride results in increased abundance of Cadmium] which results in increased palmitoylation of PTPRO protein] (PMID 38195004)
- [Cadmium Chloride results in increased abundance of Cadmium] which results in increased palmitoylation of PTPRO protein (PMID 38195004)
- 2-bromopalmitate inhibits the reaction [[Cadmium Chloride results in increased abundance of Cadmium] which results in increased palmitoylation of PTRH2 protein] (PMID 38195004)
- [Cadmium Chloride results in increased abundance of Cadmium] which results in increased palmitoylation of PTRH2 protein (PMID 38195004)
- [Cadmium Chloride results in increased abundance of Cadmium] which results in decreased expression of PTX4 mRNA (PMID 35301059)
- [Cadmium Chloride results in increased abundance of Cadmium] which results in increased expression of PUM2 mRNA (PMID 35301059)
- [Cadmium Chloride results in increased abundance of Cadmium] which results in increased expression of PUS7 mRNA (PMID 35301059)
- [Cadmium Chloride results in increased abundance of Cadmium] which results in increased expression of PUS7L mRNA (PMID 35301059)
- [Cadmium Chloride results in increased abundance of Cadmium] which results in decreased expression of PXK mRNA (PMID 35301059)
- [Cadmium Chloride results in increased abundance of Cadmium] which results in decreased expression of PXN mRNA (PMID 35301059)
- [Cadmium Chloride results in increased abundance of Cadmium] which results in increased expression of PXYLP1 mRNA (PMID 35301059)
- [Cadmium Chloride results in increased abundance of Cadmium] which results in increased expression of PYCARD mRNA (PMID 34510229)
- [Cadmium Chloride results in increased abundance of Cadmium] which results in increased expression of PYCARD protein (PMID 34510229)
- neoisoliquiritin inhibits the reaction [Cadmium Chloride results in increased expression of PYCARD protein] (PMID 38401882)
- SIRT1 protein inhibits the reaction [Cadmium Chloride results in increased expression of PYCARD mRNA] (PMID 30796460)
- STF 083010 inhibits the reaction [Cadmium Chloride results in increased expression of PYCARD mRNA] (PMID 30796460)
- XBP1 protein affects the reaction [Cadmium Chloride results in increased expression of PYCARD mRNA] (PMID 30796460)
- [Cadmium Chloride results in increased abundance of Cadmium] which results in increased expression of PYCR1 mRNA (PMID 29741670, 35301059)
- [Cadmium Chloride results in increased abundance of Cadmium] which results in increased expression of PYROXD2 mRNA (PMID 35301059)
- [Cadmium Chloride results in increased abundance of Cadmium] which results in increased expression of QDPR mRNA (PMID 35301059)
- [Cadmium Chloride results in increased abundance of Cadmium] which results in decreased expression of QRICH1 mRNA (PMID 35301059)
- [Cadmium Chloride results in increased abundance of Cadmium] which results in decreased expression of QRSL1 mRNA (PMID 35301059)
- [Cadmium Chloride results in increased abundance of Cadmium] which results in decreased expression of R3HDM1 mRNA (PMID 35301059)
